Organism: Didelphis virginiana (North American opossum) (Didelphis marsupialis virginiana)

Member: Cytochrome c oxidase subunit 1, gene MT-CO1, UniProt P41310, EC 7.1.1.9
  4 Fe(II)-[cytochrome c] + O2 + 8 H(+)(in) => 4 Fe(III)-[cytochrome c] + 2 H2O + 4 H(+)(out) [RHEA:11436]
  Cofactors: heme, Cu cation
  Location: Mitochondrion inner membrane; Multi-pass membrane protein
  Evidence for the pathway: by similarity

Pathway: oxidative phosphorylation (energy metabolism) in Didelphis virginiana (North American opossum) (Didelphis marsupialis virginiana).
